Y+L amino acid transporter 2 (gene SLC7A6, UniProt Q92536, HMDBP09098, locus 16q22.1); also called Cationic amino acid transporter, y+ system, Solute carrier family 7 member 6, Y+LAT2, y(+)L-type amino acid transporter 2, y+LAT-2

Organism: Homo sapiens
Location: Multi-pass membrane protein; Basolateral cell membrane
General function: Involved in transport
Specific function: Involved in the sodium-independent uptake of dibasic amino acids and sodium-dependent uptake of some neutral amino acids. Requires co-expression with SLC3A2/4F2hc to mediate the uptake of arginine, leucine and glutamine. Also acts as an arginine/glutamine exchanger, following an antiport mechanism for amino acid transport, influencing arginine release in exchange for extracellular amino acids. Plays a role in nitric oxide synthesis in human umbilical vein endothelial cells (HUVECs) via transport of L-arginine. Involved in the transport of L-arginine in monocytes. Reduces uptake of ornithine in retinal pigment epithelial (RPE) cells
Domains: AA_permease (PF00324)

Associated metabolites
Sodium; Ornithine; L-Arginine

Pathways
Amiloride Action Pathway (SMP00133); Bendroflumethiazide Action Pathway (SMP00090); Blue diaper syndrome (SMP00583); Bumetanide Action Pathway (SMP00088); Chlorothiazide Action Pathway (SMP00078); Chlorthalidone Action Pathway (SMP00122); Cyclothiazide Action Pathway (SMP00103); Cystinuria (SMP00723); Eplerenone Action Pathway (SMP00135); Ethacrynic Acid Action Pathway (SMP00097); Furosemide Action Pathway (SMP00115); Glucose Transporter Defect (SGLT2) (SMP00184); Hartnup Disorder (SMP00189); Hydrochlorothiazide Action Pathway (SMP00100); Hydroflumethiazide Action Pathway (SMP00108); Iminoglycinuria (SMP00193); Indapamide Action Pathway (SMP00110); Kidney Function (SMP00483); Lysinuric Protein Intolerance (SMP00197); Lysinuric protein intolerance (LPI) (SMP00585); Methyclothiazide Action Pathway (SMP00081); Metolazone Action Pathway (SMP00105); Polythiazide Action Pathway (SMP00080); Quinethazone Action Pathway (SMP00091); Spironolactone Action Pathway (SMP00134); Torsemide Action Pathway (SMP00118); Triamterene Action Pathway (SMP00132); Trichlormethiazide Action Pathway (SMP00121)

Gene Ontology
Component: cell part; membrane
Function: transmembrane transporter activity; active transmembrane transporter activity; amine transmembrane transporter activity; amino acid transmembrane transporter activity; transporter activity
Process: establishment of localization; transport; amino acid transport; amine transport; transmembrane transport

References
PMID 15489334, PMID 17974005, PMID 9039502, PMID 11311135, PMID 9829974, PMID 11078698, PMID 11742806, PMID 14603368, PMID 15280038, PMID 17329401, PMID 17197568, PMID 15756301, PMID 10903140, PMID 16785209